aeon_models model_map4_RA_M1_macrophage (SBML model, repository sybila/casq-fork) (part 2 of 3)

Created by CaSQ 1.3.1

- ARI/ARII/INHBB_complex: level 1 if sa2688 = 1 and csa70 = 1; otherwise 0
   inputs: INHBB (activates), ARI/ARII_complex (activates)
   Reference hsa04350+3625
- STAT3/STAT3_complex: level 1 if sa331 = 1 and sa331 = 1; otherwise 0
   inputs: STAT3 (activates)
   PMID 27734410
- IFNE/IFNAR1/IFNAR2/JAK1/Tyk2_complex: level 1 if csa378 = 1 and sa275 = 1 and sa276 = 1; otherwise 0
   inputs: IFNE/IFNAR1/IFNAR2_complex (activates), Tyk2 (activates), JAK1 (activates)
- IFNAR1/IFNAR2/IFNb_complex: level 1 if sa274 = 1 and csa43 = 1; otherwise 0
   inputs: IFNb_M1 macrophage : Extracellular Space (activates), IFNAR1/IFNAR2_complex (activates)
   Reference hsa04151+3455
- STAT4/STAT4_complex: level 1 if sa377 = 1 and sa377 = 1; otherwise 0
   inputs: STAT4 (activates)
- RXRa/NUR77_complex: level 1 if sa123 = 0; otherwise 0
   inputs: AKT1 (inhibits)
   Reference hsa04151+207
- IKKE/TBK1/TRAF3_complex: level 1 if sa136 = 1 and csa58 = 1; otherwise 0
   inputs: TRAF3 (activates), IKKE/TBK1_complex (activates)
   PMID 24929003
   Reference hsa04620+7187
- TLR1/TLR2_complex_M1 macrophage: Cytoplasmic membrane up: level 1 if sa112 = 1 and csa25 = 1; otherwise 0
   inputs: Peptidoglycan_simple_molecule (activates), TLR1/TLR2_complex_M1 macrophage: Cytoplasmic membrane up_1 (activates)
- TLR5/flagellin_complex: level 1 if sa28 = 1; otherwise 0
   inputs: flagellin_simple_molecule (activates)
   PMID 29151579
- NICD/CSL/SKIP/MAML1/ep300_complex: level 1 if sa307 = 1 and sa309 = 1 and sa310 = 1 and sa318 = 1 and sa317 = 1; otherwise 0
   inputs: NICD (activates), SKIP (activates), CSL (activates), EP300 (activates), MAML1 (activates)
- FASL/FAS_complex: level 1 if sa426 = 1 and sa427 = 1; otherwise 0
   inputs: FASL_M1 macrophage : Extracellular Space (activates), FAS (activates)
   Reference hsa04210+355
- HIF1_complex: level 1 if sa412 = 1 and sa411 = 1; otherwise 0
   inputs: Hif1a (activates), Hif1b (activates)
   PMID 24099156
- IL12RB_complex: level 1 if sa381 = 1 or sa382 = 1; otherwise 0
   inputs: IL12RB1_rna (activates), IL12RB2_rna (activates)
- IL23R/IL12RB1/IL23/JAK1/TYK2_complex: level 1 if csa67 = 1 and sa275 = 1 and sa276 = 1; otherwise 0
   inputs: IL23R/IL12RB1/IL23_complex (activates), Tyk2 (activates), JAK1 (activates)
   PMID 16622035
- IL23R/IL12RB1/IL23_complex: level 1 if csa69 = 1 and sa333 = 1; otherwise 0
   inputs: IL23R/IL12RB1_complex (activates), IL23_M1 macrophage : Extracellular Space (activates)
   PMID 16622035
- IL12RB/IL12_complex: level 1 if sa96 = 1 and csa80 = 1; otherwise 0
   inputs: IL12_M1 macrophage : Extracellular Space (activates), IL12RB_complex (activates)
- STAT1/STAT2/IRF9_complex: level 1 if (csa47 = 1 or csa46 = 1 or csa379 = 1) and sa290 = 1 and sa291 = 1 and sa293 = 1; otherwise 0
   inputs: STAT2 (activates), STAT1 (activates), IRF9 (activates), IFNAR1/IFNAR2/IFNB/JAK1/Tyk2_complex (activates), IFNAR1/IFNAR2/IFNa/JAK1/Tyk2_complex (activates), IFNE/IFNAR1/IFNAR2/JAK1/Tyk2_complex (activates)
   PMID 23063572
   Reference hsa04630+6773
- STAT1/STAT1_complex: level 1 if (csa50 = 1 or csa93 = 1 or csa273 = 1 or csa315 = 1) and sa291 = 1 and sa291 = 1 and csa94 = 1 and csa46 = 1; otherwise 0
   inputs: STAT1 (activates), IFNGR1/IFNGR2/IFNg/JAK1/JAK2_complex (activates), CXCR1/IL8/JAK2_complex (activates), CCL21/CCR7/JAK2_complex (activates), IL11Ra/IL6ST/IL11/JAK1_complex (activates), CCR2/CCL2/JAK2_complex (activates), IFNAR1/IFNAR2/IFNa/JAK1/Tyk2_complex (activates)
   PMID 23063572, PMID 22215012
   Reference hsa04630+6772
- MYD88/TIRAP/IRAK4/IRAK1_complex: level 1 if sa30 = 1 and sa31 = 1 and csa30 = 1; otherwise 0
   inputs: IRAK4_phosphorylated (activates), IRAK1 (activates), MYD88/TIRAP_complex_M1 macrophage : Cytoplasm_1 (activates)
   Reference hsa04620+4615
- SMAD2/SMAD4_complex: level 1 if sa350 = 1 and sa351 = 1; otherwise 0
   inputs: SMAD2_phosphorylated (activates), SMAD4 (activates)
   Reference hsa04350+4089
- IL6/IL6R/IL6ST/JAK2_complex: level 1 if sa288 = 1 and csa82 = 1 and sa375 = 0; otherwise 0
   inputs: JAK2 (activates), IL6/IL6R/IL6ST_complex (activates), SOCS3 (inhibits)
   Reference hsa04630+3717 Reference hsa04630+9021
- IFNGR1/IFNGR2/IFNg_complex: level 1 if sa287 = 1 and csa64 = 1; otherwise 0
   inputs: IFNg (activates), IFNGR1/IFNGR2_complex (activates)
   Reference hsa04630+3459
- IL6/IL6R/IL6ST_complex: level 1 if sa16 = 1; otherwise 0
   inputs: IL6_M1 macrophage : Extracellular Space (activates)
- IL12RB/IL12/TYK2/JAK2_complex: level 1 if csa81 = 1 and sa288 = 1 and sa275 = 1; otherwise 0
   inputs: IL12RB/IL12_complex (activates), JAK2 (activates), Tyk2 (activates)
   https://www.sinobiological.com/pathways/il12-signaling-pathway
- ACKR3/CXCL12_complex: level 1 if sa397 = 1; otherwise 0
   inputs: CXCL12_M1 macrophage : Extracellular Space (activates)
   PMID 18818421
- CXCR1/IL8/JAK2_complex: level 1 if csa92 = 1 and sa288 = 1; otherwise 0
   inputs: CXCR1/IL8_complex (activates), JAK2 (activates)
   Reference hsa04062+3577
- CCL2/CCR2_complex: level 1 if sa367 = 1; otherwise 0
   inputs: CCL2_M1 macrophage : Extracellular Space (activates)
   PMID 17896975
- CSF2RA/CSF2RB_complex: level 1 if sa226 = 1; otherwise 0
   inputs: CSF2_M1 macrophage : Extracellular Space (activates)
   br/>Reference hsa04060+1437
- p300/SP1_complex: level 1 if csa75 = 1; otherwise 0
   inputs: SMAD2/SMAD4_complex (activates)
   Reference hsa04350+6667
- NLRP3 INFLAMMASOME_complex: level 1 if sa422 = 1 and sa421 = 1 and sa423 = 1; otherwise 0
   inputs: NLRP3 (activates), Casp1 (activates), ASC (activates)
   PMID 31036962
- IFNAR1/IFNAR2/IFNa_complex: level 1 if sa273 = 1 and csa43 = 1; otherwise 0
   inputs: IFNa_M1 macrophage : Extracellular Space (activates), IFNAR1/IFNAR2_complex (activates)
   Reference hsa04151+3454
- CCR2/CCL2/JAK2_complex: level 1 if csa86 = 1 and sa288 = 1; otherwise 0
   inputs: CCL2/CCR2_complex (activates), JAK2 (activates)
   Reference hsa04062+729230
- C5a/C5aR1_complex: level 1 if sa18 = 1; otherwise 0
   inputs: c5a (activates)
- CXCR1/IL8_complex: level 1 if sa442 = 1 and sa441 = 1; otherwise 0
   inputs: IL8_M1 macrophage : Extracellular Space (activates), CXCR1 (activates)
   Reference hsa04060+3576
- CCL21/CCR7_complex: level 1 if sa2495 = 1; otherwise 0
   inputs: CCl21 (activates)
   Reference hsa04062+1236
- CCL21/CCR7/JAK2_complex: level 1 if csa272 = 1 and sa288 = 1; otherwise 0
   inputs: CCL21/CCR7_complex (activates), JAK2 (activates)
   Reference hsa04062+3717
- CXCL13/ACKR4_complex: level 1 if sa3717 = 1; otherwise 0
   inputs: CXCL13 (activates)
- IKK1/IKK2_complex: level 1 if sa2546 = 1 and sa2543 = 1; otherwise 0
   inputs: IKK1_phosphorylated (activates), IKK2_phosphorylated (activates)
- RELA/NFKB1/NFKBIE_complex: level 1 if csa13 = 1 and sa2550 = 1; otherwise 0
   inputs: RELA/NFKB1_complex_M1 macrophage : Cytoplasm (activates), NFKBIE (activates)
   PMID 17047224
- TNFSF11/TNFRSF11_complex: level 1 if sa2602 = 1; otherwise 0
   inputs: TNFSF11 (activates)
   Reference hsa04064+8792
- TNFSF11/TNFRSF11/TRAF6/TRAF2_complex: level 1 if csa290 = 1 and sa181 = 1 and sa10 = 1; otherwise 0
   inputs: TNFSF11/TNFRSF11_complex (activates), TRAF2 (activates), TRAF6 (activates)
   Reference hsa04064+7189
- ITGB1/ITGA1/col4a_complex: level 1 if sa2636 = 1 and csa297 = 1 or sa3714 = 1 and csa297 = 1; otherwise 0
   inputs: col4a4 (activates), ITGB1/ITGA1_complex (activates), col4a5 (activates)
   Reference hsa04151+3688
- MYD88/TIRAP/TOLLIP_complex_M1 macrophage : Cytoplasm: level 1 if csa10 = 1; otherwise 0
   inputs: MYD88/TIRAP/TOLLIP/IRAK1/IRAK4_complex (activates)
   PMID 20400509
- ITGB1/ITGA1/col4a/PTK2_complex: level 1 if csa298 = 1 and sa2649 = 1; otherwise 0
   inputs: ITGB1/ITGA1/col4a_complex (activates), PTK2 (activates)
   Reference hsa04151+5747
- ARI/ARII/INHBA_complex: level 1 if sa334 = 1 and csa70 = 1; otherwise 0
   inputs: INHBA (activates), ARI/ARII_complex (activates)
   PMID 31416681
   Reference hsa04350+3624
- IL11Ra/IL6ST/IL11/JAK1_complex: level 1 if csa314 = 1 and sa276 = 1; otherwise 0
   inputs: IL11Ra/IL6ST/IL11_complex (activates), JAK1 (activates)
   Reference hsa04630+3590
- CXCL1/CXCR1_complex: level 1 if sa3188 = 1 and sa441 = 1; otherwise 0
   inputs: CXCL1_M1 macrophage : Extracellular Space (activates), CXCR1 (activates)
   Reference hsa04062+2919
- IFNE/IFNAR1/IFNAR2_complex: level 1 if sa3200 = 1 and csa43 = 1; otherwise 0
   inputs: IFNE (activates), IFNAR1/IFNAR2_complex (activates)
- IFNAR1/IFNAR2/IFNB/JAK1/Tyk2_complex: level 1 if sa275 = 1 and csa44 = 1 and sa276 = 1; otherwise 0
   inputs: Tyk2 (activates), IFNAR1/IFNAR2/IFNb_complex (activates), JAK1 (activates)
   Reference hsa04151+3716
- TLR2/TLR6_complex: level 1 if sa112 = 1; otherwise 0
   inputs: Peptidoglycan_simple_molecule (activates)
- STAT5/CRKL_complex: level 1 if sa3360 = 1 and sa3362 = 1; otherwise 0
   inputs: CRKL_phosphorylated (activates), STAT5_phosphorylated (activates)
   PMID 9872990
- IL18_M1 macrophage : Extracellular Space: level 1 if sa2457 = 1; otherwise 0
   inputs: IL18_M1 macrophage : Secreted components (activates)
- p38 MAP KINASE_phosphorylated_M1 macrophage : nucleus: level 1 if sa24 = 1; otherwise 0
   inputs: p38 MAP KINASE_phosphorylated_M1 macrophage : Cytoplasm (activates)
   PMID 18006472
- MK2_phosphorylated: level 1 if sa24 = 1; otherwise 0
   inputs: p38 MAP KINASE_phosphorylated_M1 macrophage : Cytoplasm (activates)
   PMID 10555036, PMID 30850014
- NIK: level 1 if csa16 = 1 or csa4 = 1 or csa291 = 1; otherwise 0
   inputs: TRAF6/TAB1/TAB2/TAK1_complex (activates), TRADD/TRAF2/RIP1_complex_M1 macrophage : Cytoplasm_1 (activates), TNFSF11/TNFRSF11/TRAF6/TRAF2_complex (activates)
   PMID 9020361
   Reference hsa04064+9020
- MYD88_M1 macrophage : Cytoplasm: level 1 if csa33 = 1 and sa10 = 1 and sa38 = 0; otherwise 0
   inputs: IRAK1/IRAK4/MYD88_complex (activates), TRAF6 (activates), IRAK3 (inhibits)
   PMID 20400509, PMID 31664109
- MYD88_M1 macrophage : Cytoplasm_active: level 1 if (csa21 = 1 or csa24 = 1 or csa6 = 1) and sa8 = 1; otherwise 0
   inputs: MYD88_M1 macrophage : Cytoplasm (activates), IL1/IL1R_complex (activates), TLR5/flagellin_complex (activates), IL18/IL18R1_complex (activates)
   PMID 12799462, PMID 15860593, PMID 24115947
   Reference hsa04062+7100 Reference hsa04620+51284 Reference hsa04620+54106
- TRAF6: level 1 if csa11 = 1; otherwise 0
   inputs: TRAF6/IRAK1/IRAK4_complex (activates)
   PMID 31664109
- MKK3_phosphorylated: level 1 if csa16 = 1 or csa3 = 1 or csa38 = 1 or sa189 = 1; otherwise 0
   inputs: TRAF6/TAB1/TAB2/TAK1_complex (activates), TRAF6/ECSIT/MEKK1/TAB1/TAB2/TAK1_complex (activates), TRAF2/RIP1/TRADD/TAK1/TAB1/TAB2_complex (activates), ASK1 (activates)
   PMID 11274345, PMID 31780630
   Reference hsa04620+6885
- IL15: level 1 if csa9 = 1 and sa54 = 1; otherwise 0
   inputs: RELA/NFKB1_complex_M1 macrophage : nucleus_1 (activates), AP-1_phosphorylated (activates)
   PMID 12673201
   Reference hsa04668+3600
- IL6_M1 macrophage : Extracellular Space: level 1 if sa2447 = 1; otherwise 0
   inputs: IL6_M1 macrophage : Secreted components (activates)
- IL1B_M1 macrophage : Extracellular Space: level 1 if sa2461 = 1; otherwise 0
   inputs: IL1B_M1 macrophage : Secreted components (activates)
- TRADD: level 1 if csa39 = 1; otherwise 0
   inputs: TNF/TNFRSF1A_complex (activates)
   PMID 11821416
   Reference hsa04668+7132
- NFKBIA_phosphorylated: level 1 if (csa8 = 1 or csa26 = 1) and csa2 = 1; otherwise 0
   inputs: NFKBIA/RELA/NFKB1_complex (activates), IKK_complex (activates), IKKE/TBK1/TRAF3_complex (activates)
   PMID 16301742, PMID 12692549, PMID 27014261, PMID 17804627
   Reference hsa04620+4790
- p38 MAP KINASE_phosphorylated_M1 macrophage : Cytoplasm: level 1 if sa12 = 1 or sa56 = 1 or csa40 = 1; otherwise 0
   inputs: MKK3_phosphorylated (activates), MKK6_phosphorylated (activates), C5a/C5aR1_complex (activates)
   PMID 10811125, PMID 15313431, PMID 11585703, PMID 12893778, PMID 12370187
   Reference hsa04620+5606
- TNF_M1 macrophage : Extracellular Space: level 1 if sa2456 = 1; otherwise 0
   inputs: TNF_M1 macrophage : Secreted components (activates)
- IRAK4_phosphorylated: level 1 if sa9 = 1 or csa12 = 1 or csa30 = 1 or csa5 = 1 or csa20 = 1; otherwise 0
   inputs: MYD88_M1 macrophage : Cytoplasm_active (activates), MYD88/TIRAP/TOLLIP_complex_M1 macrophage : Cytoplasm_active (activates), MYD88/TIRAP_complex_M1 macrophage : Cytoplasm_1 (activates), TLR7/TLR8_complex (activates), TLR9/DNA_complex (activates)
   PMID 25201411, PMID 20400509
   Reference hsa04620+4620 Reference hsa04620+54472 Reference hsa04024+5594 Reference hsa04620+51284
- TRAF6_ubiquitinated: level 1 if sa10 = 1 and csa35 = 1 and sa33 = 0; otherwise 0
   inputs: TRAF6 (activates), PP4 (inhibits), UEV1A/UBC13_complex (activates)
   PMID 29950522, PMID 18634786
- TAB2_phosphorylated: level 1 if csa33 = 1; otherwise 0
   inputs: IRAK1/IRAK4/MYD88_complex (activates)
   PMID 11518704
- TOLLIP_phosphorylated: level 1 if sa30 = 1; otherwise 0
   inputs: IRAK4_phosphorylated (activates)
   PMID 11751856
- MEKK1: level 1 if csa4 = 1; otherwise 0
   inputs: TRADD/TRAF2/RIP1_complex_M1 macrophage : Cytoplasm_1 (activates)
   PMID 20652490
- TPL2: level 1 if csa17 = 1 and csa8 = 1; otherwise 0
   inputs: NFKB1/TPL2_complex (activates), IKK_complex (activates)
   PMID 12667451
   Reference hsa04620+1326
- NFKB1: level 1 if csa17 = 1 and csa8 = 1; otherwise 0
   inputs: NFKB1/TPL2_complex (activates), IKK_complex (activates)
   PMID 12667451
   Reference hsa04620+1326
- MEK1_phosphorylated: level 1 if sa44 = 1 or sa129 = 1; otherwise 0
   inputs: TPL2 (activates), RAF1 (activates)
   Reference hsa04620+5604
- MEK2_phosphorylated: level 1 if sa44 = 1 or sa129 = 1; otherwise 0
   inputs: TPL2 (activates), RAF1 (activates)
   Reference hsa04620+5605 Reference hsa04151+5894
- ERK1_phosphorylated_M1 macrophage : Cytoplasm: level 1 if sa47 = 1 or sa49 = 1 or csa40 = 1 or csa88 = 1; otherwise 0
   inputs: MEK1_phosphorylated (activates), MEK2_phosphorylated (activates), C5a/C5aR1_complex (activates), GNB/GNG/GNAI1_complex (activates)
   PMID 15313431, PMID 10683440, PMID 26991409, PMID 24396730
   Reference hsa04620+5594
- AP-1: level 1 if sa408 = 1 and sa409 = 1; otherwise 0
   inputs: c-FOS_M1 macrophage : nucleus (activates), c-JUN_phosphorylated_M1 macrophage : nucleus (activates)
- AP-1_phosphorylated: level 1 if (sa2 = 1 or sa63 = 1 or sa180 = 1) and sa53 = 1; otherwise 0
   inputs: AP-1 (activates), p38 MAP KINASE_phosphorylated_M1 macrophage : nucleus (activates), JNK1_phosphorylated_M1 macrophage : nucleus (activates), ERK1_phosphorylated_M1 macrophage : nucleus (activates)
- MKK6_phosphorylated: level 1 if csa3 = 1 or csa16 = 1 or csa38 = 1 or sa189 = 1; otherwise 0
   inputs: TRAF6/ECSIT/MEKK1/TAB1/TAB2/TAK1_complex (activates), TRAF6/TAB1/TAB2/TAK1_complex (activates), TRAF2/RIP1/TRADD/TAK1/TAB1/TAB2_complex (activates), ASK1 (activates)
   PMID 31780630
   Reference hsa04620+5608
- MKK4_phosphorylated: level 1 if csa16 = 1 or csa38 = 1 or sa189 = 1 or sa42 = 1; otherwise 0
   inputs: TRAF6/TAB1/TAB2/TAK1_complex (activates), TRAF2/RIP1/TRADD/TAK1/TAB1/TAB2_complex (activates), ASK1 (activates), MEKK1 (activates)
   PMID 19351724, PMID 12456688
   Reference hsa04620+6885
- MKK7_phosphorylated: level 1 if csa3 = 1 or csa16 = 1 or csa38 = 1 or sa189 = 1; otherwise 0
   inputs: TRAF6/ECSIT/MEKK1/TAB1/TAB2/TAK1_complex (activates), TRAF6/TAB1/TAB2/TAK1_complex (activates), TRAF2/RIP1/TRADD/TAK1/TAB1/TAB2_complex (activates), ASK1 (activates)
   PMID 19351724
   Reference hsa04620+6885
- JNK1_phosphorylated_M1 macrophage : Cytoplasm: level 1 if sa60 = 1 or sa58 = 1 or sa189 = 1 or sa119 = 1; otherwise 0
   inputs: MKK7_phosphorylated (activates), MKK4_phosphorylated (activates), ASK1 (activates), Rac1 (activates)
   PMID 12893778, PMID 19671746
   Reference hsa04620+5599 Reference hsa04210+4217
- JNK1_phosphorylated_M1 macrophage : nucleus: level 1 if sa62 = 1; otherwise 0
   inputs: JNK1_phosphorylated_M1 macrophage : Cytoplasm (activates)
- NOS2_rna: level 1 if sa192 = 1; otherwise 0
   inputs: NFAT5 (activates)
- TNFA_rna: level 1 if sa79 = 1 and csa9 = 1 and sa54 = 1 and sa115 = 1 and sa3 = 1 and sa2 = 1 and sa192 = 1; otherwise 0
   inputs: TNFA_gene (activates), RELA/NFKB1_complex_M1 macrophage : nucleus_1 (activates), AP-1_phosphorylated (activates), IRF5_ubiquitinated_M1 macrophage : nucleus (activates), MK2_phosphorylated (activates), p38 MAP KINASE_phosphorylated_M1 macrophage : nucleus (activates), NFAT5 (activates)
   PMID 30850014, PMID 15557189, PMID 7929820, PMID 16027109, PMID 27413250
   Reference hsa04064+7124 Reference hsa04620+7124 Reference hsa04668+K03156 Reference hsa04620+7189 Reference hsa04620+3663
- Bcl2_rna: level 1 if csa9 = 1 and csa49 = 1 and csa54 = 1 and csa405 = 1; otherwise 0
   inputs: RELA/NFKB1_complex_M1 macrophage : nucleus_1 (activates), STAT1/STAT2/IRF9_complex (activates), STAT1/STAT1_complex (activates), STAT5/CRKL_complex (activates)
   PMID 29728695
   Reference hsa04064+596 Reference hsa04630+596
- XIAP_rna: level 1 if csa9 = 1; otherwise 0
   inputs: RELA/NFKB1_complex_M1 macrophage : nucleus_1 (activates)
   Reference hsa04064+331
- XIAP: level 1 if sa86 = 1; otherwise 0
   inputs: XIAP_rna (activates)
- cFLIP_rna: level 1 if csa9 = 1; otherwise 0
   inputs: RELA/NFKB1_complex_M1 macrophage : nucleus_1 (activates)
   Reference hsa04064+8837
- cFLIP: level 1 if sa90 = 1; otherwise 0
   inputs: cFLIP_rna (activates)
- IL12_M1 macrophage : Extracellular Space: level 1 if sa2446 = 1; otherwise 0
   inputs: IL12_M1 macrophage : Secreted components (activates)
- COX2_rna: level 1 if csa9 = 1 and sa192 = 1; otherwise 0
   inputs: RELA/NFKB1_complex_M1 macrophage : nucleus_1 (activates), NFAT5 (activates)
   PMID 22312110
   Reference hsa04064+5743
- CXCL1_M1 macrophage : Secreted components: level 1 if csa9 = 1 and sa54 = 1; otherwise 0
   inputs: RELA/NFKB1_complex_M1 macrophage : nucleus_1 (activates), AP-1_phosphorylated (activates)
   Reference hsa04064+2919 Reference hsa04668+2919
- CCL3: level 1 if csa9 = 1 and sa54 = 1 and sa115 = 1; otherwise 0
   inputs: RELA/NFKB1_complex_M1 macrophage : nucleus_1 (activates), AP-1_phosphorylated (activates), IRF5_ubiquitinated_M1 macrophage : nucleus (activates)
- TNFAIP3_rna: level 1 if csa9 = 1 and sa54 = 1; otherwise 0
   inputs: RELA/NFKB1_complex_M1 macrophage : nucleus_1 (activates), AP-1_phosphorylated (activates)
   Reference hsa04064+7128 Reference hsa04668+K11859
- IRF5_ubiquitinated_M1 macrophage : Cytoplasm: level 1 if csa11 = 1; otherwise 0
   inputs: TRAF6/IRAK1/IRAK4_complex (activates)
   PMID 18824541, PMID 18824541
   Reference hsa04620+7189
- IRF5_ubiquitinated_M1 macrophage : nucleus: level 1 if sa114 = 1; otherwise 0
   inputs: IRF5_ubiquitinated_M1 macrophage : Cytoplasm (activates)
- Rac1: level 1 if (csa25 = 1 or csa23 = 1) and sa3266 = 0; otherwise 0
   inputs: TLR1/TLR2_complex_M1 macrophage: Cytoplasmic membrane up_1 (activates), TLR2/TLR6_complex (activates), RHOA (inhibits)
   PMID 17604107
   Reference hsa04620+7096 Reference hsa04620+10333
- PI3K: level 1 if (sa119 = 1 or sa32 = 1 or csa40 = 1 or csa47 = 1 or csa42 = 1 or csa46 = 1 or sa297 = 1 or csa78 = 1 or csa299 = 1 or sa3313 = 1) and sa444 = 1 and csa87 = 1 and csa458 = 1; otherwise 0
   inputs: Rac1 (activates), TRAF6_ubiquitinated (activates), C5a/C5aR1_complex (activates), IFNAR1/IFNAR2/IFNB/JAK1/Tyk2_complex (activates), CSF2RA/CSF2RB_complex (activates), IFNAR1/IFNAR2/IFNa/JAK1/Tyk2_complex (activates), HRAS (activates), IL6/IL6R/IL6ST/JAK2_complex (activates), Src (activates), GNB/GNG_complex (activates), ITGB1/ITGA1/col4a/PTK2_complex (activates), PIK3AP1_phosphorylated (activates), CD40LG/ITGB1/ITGA1_complex (activates)
   PMID 29729098, PMID 27014261, PMID 29710512, PMID 20173116, PMID 11289110, PMID 31547193
   Reference hsa04620+5879 Reference hsa04666+6850 Reference hsa04666+9846 Reference hsa04666+3635 Reference hsa04151+3716 Reference hsa04151+3716
- AKT1: level 1 if sa121 = 1; otherwise 0
   inputs: PI3K (activates)
   Reference hsa04620+5290
- CASP9: level 1 if sa123 = 0 and sa88 = 0; otherwise 0
   inputs: AKT1 (inhibits), XIAP (inhibits)
   Reference hsa04151+207 Reference hsa04210+331
- BAD_phosphorylated: level 1 if sa127 = 1 and sa123 = 0; otherwise 0
   inputs: BAD_M1 macrophage : Cytoplasm (activates), AKT1 (inhibits)
   Reference hsa04151+207
- RAF1: level 1 if sa297 = 1 and sa123 = 0; otherwise 0
   inputs: AKT1 (inhibits), HRAS (activates)
   PMID 1437148
   Reference hsa04151+207 Reference hsa04666+5580
- TRAM1: level 1 if csa18 = 1; otherwise 0
   inputs: TLR4/Md2/CD14_complex (activates)
   Reference hsa04620+7099
- TRAF3: level 1 if csa76 = 1 or sa179 = 1; otherwise 0
   inputs: TRAM1/TRIF_complex (activates), TRIF_M1 macrophage : Cytoplasm_active (activates)
   PMID 21660053
   Reference hsa04620+148022
- IRF3_phosphorylated: level 1 if csa26 = 1; otherwise 0
   inputs: IKKE/TBK1/TRAF3_complex (activates)
   Reference hsa04620+9641
- IRF7: level 1 if csa26 = 1 or csa8 = 1 or sa152 = 1; otherwise 0
   inputs: IKKE/TBK1/TRAF3_complex (activates), IKK_complex (activates), OPN (activates)
   Reference hsa04620+9641 Reference hsa04620+1147 Reference hsa04620+6696
- CXCL10: level 1 if sa139 = 1 and csa9 = 1 and sa54 = 1; otherwise 0
   inputs: IRF3_phosphorylated (activates), RELA/NFKB1_complex_M1 macrophage : nucleus_1 (activates), AP-1_phosphorylated (activates)
   Reference hsa04620+3627 Reference hsa04668+3627
- CXCL11: level 1 if sa139 = 1; otherwise 0
   inputs: IRF3_phosphorylated (activates)
   Reference hsa04620+6373
- CXCL9: level 1 if sa139 = 1; otherwise 0
   inputs: IRF3_phosphorylated (activates)
   Reference hsa04620+4283
- CD40: level 1 if sa139 = 1; otherwise 0
   inputs: IRF3_phosphorylated (activates)
   Reference hsa04620+958
- CD80: level 1 if sa139 = 1; otherwise 0
   inputs: IRF3_phosphorylated (activates)
   Reference hsa04620+941
- CD86: level 1 if sa139 = 1; otherwise 0
   inputs: IRF3_phosphorylated (activates)
   Reference hsa04620+943
- TRIF_M1 macrophage : Cytoplasm_active: level 1 if sa178 = 1 and csa36 = 1; otherwise 0
   inputs: TRIF_M1 macrophage : Cytoplasm (activates), TLR3/dsRNA_complex (activates)
   Reference hsa04620+7098
- ERK1_phosphorylated_M1 macrophage : nucleus: level 1 if sa52 = 1; otherwise 0
   inputs: ERK1_phosphorylated_M1 macrophage : Cytoplasm (activates)
   PMID 30857244
- cFLIP_ubiquitinated: level 1 if sa92 = 1 and sa187 = 1; otherwise 0
   inputs: cFLIP (activates), ITCH_phosphorylated (activates)
   Reference hsa04668+83737
- ITCH_phosphorylated: level 1 if sa62 = 1; otherwise 0
   inputs: JNK1_phosphorylated_M1 macrophage : Cytoplasm (activates)
   Reference hsa04668+5599
- ASK1: level 1 if csa4 = 1 or sa428 = 1; otherwise 0
   inputs: TRADD/TRAF2/RIP1_complex_M1 macrophage : Cytoplasm_1 (activates), DAXX (activates)
   PMID 10688666
   Reference hsa04210+1616
- NFAT5: level 1 if sa52 = 1 or sa24 = 1; otherwise 0
   inputs: ERK1_phosphorylated_M1 macrophage : Cytoplasm (activates), p38 MAP KINASE_phosphorylated_M1 macrophage : Cytoplasm (activates)
   PMID 26788461
- c-JUN_rna: level 1 if sa193 = 1 and csa9 = 1 and sa54 = 1 and sa63 = 1; otherwise 0
   inputs: c-Jun_gene (activates), RELA/NFKB1_complex_M1 macrophage : nucleus_1 (activates), AP-1_phosphorylated (activates), JNK1_phosphorylated_M1 macrophage : nucleus (activates)
   Reference hsa04668+3725
- CCL5: level 1 if sa54 = 1 and csa9 = 1 and sa115 = 1; otherwise 0
   inputs: AP-1_phosphorylated (activates), RELA/NFKB1_complex_M1 macrophage : nucleus_1 (activates), IRF5_ubiquitinated_M1 macrophage : nucleus (activates)
   Reference hsa04668+6352
- FAS_rna: level 1 if sa54 = 1 and csa9 = 1; otherwise 0
   inputs: AP-1_phosphorylated (activates), RELA/NFKB1_complex_M1 macrophage : nucleus_1 (activates)
   Reference hsa04668+355
- JAG1: level 1 if sa54 = 1 and csa9 = 1; otherwise 0
   inputs: AP-1_phosphorylated (activates), RELA/NFKB1_complex_M1 macrophage : nucleus_1 (activates)
   Reference hsa04668+182
- BCL3_rna: level 1 if sa54 = 1 and csa9 = 1 and csa66 = 1; otherwise 0
   inputs: AP-1_phosphorylated (activates), RELA/NFKB1_complex_M1 macrophage : nucleus_1 (activates), STAT3/STAT3_complex (activates)
   PMID 12673894
   Reference hsa04668+602